Text mining of the figure suggests these Homo sapiens genes: GPT, GAPDH, KLHL27, NTT

Caption: Suggested Schemes for PGI1-Mediated Biosynthesis of MEP Pathway Isoprenoid-Derived CKs and GAs in Cells of Vascular Tissues, and FAs and Proteins in Mixotrophic Maturing Embryos of Arabidopsis. In both cases, cytosolic G6P can be glycolytically converted to PEP and pyruvate, which can enter plastids via the PPT and BASS2 transporters, respectively. According to the scheme in (A), some of the cytosolic G6P can be incorporated into plastids through the hexose-P transporter (GPT) and subsequently glycolytically converted to GAP and pyruvate. Plastidial GAP and pyruvate are then metabolized by 1-deoxy-d-xylulose 5-phosphate (DXP) synthase (DXS) to products that enter the MEP pathway and fuel synthesis of isoprenoid hormones (; ). DMAPP can be converted to ent-kaurene in a three-step process catalyzed by geranylgeranyl diphosphate (GGPP) synthase (GGPPS), ent-copalyl diphosphate synthase (CPS), and ent-kaurene synthase (KS). ent-Kaurene can be then transported to other parts of the plant or oxidized to GA12, which is converted to bioactive GA in the cytosol by GA20ox and GA3ox. DMAPP can also be converted to CKs (). In heterotrophic cells lacking plastid-localized phosphoglyceromutase (PGAM), enolase (ENO), and the triose-P translocator (TPT), 3PGA produced in the plastid via PGI1 can be exported to the cytosol via GPT or other nonspecific transporters then glycolytically converted into PEP and pyruvate, which can then enter plastids through the PPT and the BASS2 pyruvate transporter, respectively. According to the scheme in (B), some of the cytosolic G6P can be incorporated into plastids through GPT and converted to 3PGA by the Rubisco shunt, which involves reactions of the early steps of glycolysis (PFK and aldolase), reactions of the nonoxidative pentose phosphate pathway, phosphoribulokinase (PRK), and Rubisco. In plants lacking plastidial PFK, part of the 3PGA generated can be converted to GAP necessary for Ru5P production by means of plastidial GAPDH and PGK (highlighted in blue). 3PGA can leave plastids via the TPT, the GPT, or other nonspecific transporters and glycolytically converted to PEP and pyruvate in the cytosol, which can enter plastids, as indicated above. Alternatively, and/or additionally, plastidial 3PGA can be converted to pyruvate in plastids. The ATP required for FA synthesis can be generated from photosynthesis and the PK reaction in the plastidial compartment or obtained from the cytosol via the NTT transporter (). NADPH and NADH can be generated in plastids from the light photosynthetic and pyruvate dehydrogenase reactions, respectively. ALD, aldolase; TA, transaldolase; TK, transketolase; TPI, triose-phosphate isomerase; PDH, pyruvate dehydrogenase; HMBDP, (E)-4-hydroxy-3-methyl-but-2-enyl diphosphate; IPP, isopentenyl diphosphate; CDP, ent-copalyl diphosphate. Enzymes are highlighted in red.
Paper: Plastidial Phosphoglucose Isomerase Is an Important Determinant of Seed Yield through Its Involvement in Gibberellin-Mediated Reproductive Development and Storage Reserve Biosynthesis in Arabidopsis. Abdellatif Bahaji, et al. Plant Cell. 2018 Sep;30(9):2082-2098. PMC6181017, F9
Pathway figure: Suggested Schemes for PGI1-Mediated Biosynthesis of MEP Pathway Isoprenoid-Derived CKs and GAs in Cells of Vascular Tissues, and FAs and Proteins in Mixotrophic Maturing Embryos of Arabidopsis
